FCHSD1 (Homo sapiens): relations recorded in Comparative Toxicogenomics Database
This database curates links between chemicals and genes. Its gene-to-gene pairs are inferred by rule, often only because both genes are linked to the same chemical, so the cited papers may not show a direct effect.

FCHSD1 has its state changed by AQP7 [PMID 11972053, 32406909]; AQP9 [PMID 11972053, 19341753, 32406909]; AS3MT [PMID 28537708, 32406909]; CTSL [PMID 23968587, 32406909]; GSTO1 [PMID 16930657, 32406909]; PNP [PMID 12928150, 19248796, 32406909]; SLCO1B1 [PMID 16479312, 32406909].
FCHSD1 is affected by 17beta-estradiol [PMID 22574217]; Arsenic [PMID 36861143]; CGP 52608 [PMID 28238834]; FR900359 [PMID 37730182]; Resveratrol [PMID 23557933]; arsenite(3-) [PMID 32406909]; cisplatin [PMID 19561079]; lead(0) [PMID 19921347]; ozone [PMID 35430440]; quercetin [PMID 35688186]; sodium arsenite [PMID 28589171]; sunitinib [PMID 31533062]; titanium dioxide [PMID 34973136]; triclosan [PMID 30510588]; valproic acid [PMID 28001369, 29154799].
FCHSD1 is in a complex with G3BP1; RORA.